Text mining of the figure suggests these Homo sapiens genes: TG, TPO, TH, TSHR

Caption: Localization and physiological function of thyroid antigens in thyrocytes. The sodium iodide symporter (NIS) transports I− and Na+ through the basolateral plasma membrane of a thyroid epithelial cell. The Na+/K+ ATPase pump maintains the sodium diffusion gradient required for NIS function. Pendrin participates in the apical iodide efflux into the colloid of thyroid follicle. Thyroid peroxidase (TPO) catalyzes iodination of tyrosines in thyroglobulin (Tg), which attaches one or two iodine to form monoiodotyrosine (MIT) or diiodotyrosine (DIT), respectively. TPO also catalyzes the coupling of iodotyrosine residues to form triiodothyronine (T3) and thyroxine (T4) attached to Tg, whereas the dual oxidase (DUOX) supplies hydrogen peroxide (H2O2) for thyroid hormones (TH) biosynthesis. Release of TH requires engulfing colloid material (endocytosis) to form intracellular endosomes (not shown) that merge with lysosomes to form an endolysosome. TH liberated from the Tg scaffold are subsequently secreted into the blood vessels. Binding of thyrotropin (TSH; or thyroid-stimulating antibody) to TSH receptor (TSHR) activates intracellular signaling by the cAMP pathway leading to thyrocytes growth, differentiation, as well as production and release of TH.
Paper: Cellular and molecular basis of thyroid autoimmunity. Joanna Bogusławska, et al. Eur Thyroid J. 2022 Feb 1;11(1):e210024. PMC9142813, F1
Pathway figure: Cellular and molecular basis of thyroid autoimmunity
